Enzyme: SCH9
Species: Saccharomyces cerevisiae
Database: iPTMnet
Note: the organism is that of the substrates

Substrates (phosphorylation sites) (2):
- BUD32 (serine/threonine protein kinase BUD32): S258 (PhosphoGRID); PMID 19021767
- MAF1 (RNA polymerase III-inhibiting protein MAF1): S179 (PhosphoGRID); PMID 19684113, 21177495
